# UPF2
Organism: Homo sapiens
Identifier: Q9HAU5
Protein name: Regulator of nonsense transcripts 2

Regulation collected from pathway and interaction resources:
1. SMG1 (Serine/threonine-protein kinase SMG1) acts on UPF2 [HINT, HPRD, InnateDB, IntAct, PhosphoPoint, REACH; PMID 16452507, 18256688, 19417104, 20371770, 11544179, 24271394]
2. RNPS1 (RNA-binding protein with serine-rich domain 1) activates UPF2 [HINT, Lit-BM-17, Wang; PMID 11546874, 16209946, 33961781, 15231747]
3. Binding partners, no direction known: DCP2 [HPRD, Lit-BM-17, SPIKE; PMID 15231747, 14527413]; EXOSC1 [HPRD, SPIKE; PMID 15231747]; EXOSC10 [HPRD, Lit-BM-17, SPIKE; PMID 15231747, 14527413]; EXOSC8 [HPRD, SPIKE; PMID 15231747]; LSM1 [HPRD, SPIKE; PMID 15231747]; MTREX [HPRD, SPIKE; PMID 15231747]; RPL5 [HPRD, SPIKE; PMID 15231747]; UPF2 [HINT, HPRD, Lit-BM-17; PMID 11073994, 12723973, 15004547, 24271394, 35640974, 14527413, 15231747]; UPF3A [DIP, HINT, IntAct; PMID 19503078, 20479275, 11163187, 35640974]; UPF3B [DIP, HINT, HPRD, IntAct, Lit-BM-17, SPIKE; PMID 18066079, 19503078, 20479275, 22522823, 11163187, 12718880, 15004547, 16452507, 16601204, 26496610, 35640974, 15231747, 12417715, 14527413]; ZFP36 [HPRD, SPIKE; PMID 15231747]

Intercellular roles and location: intracellular